oxytocin-neurophysin 1
KEGG ortholog K05243
Symbol: OXT

[Pathways]
cAMP signaling pathway (map04024)
Neuroactive ligand-receptor interaction (map04080)
Hormone signaling (map04081)
Oxytocin signaling pathway (map04921)

[Functional classification]
KEGG Orthology (KO) > Brite Hierarchies > Protein families: signaling and cellular processes > Cytokines and neuropeptides
Cytokines and neuropeptides > Neuropeptides > GPCR binding

[Genes in model organisms]
Homo sapiens (human): OXT
Mus musculus (house mouse): Oxt
Rattus norvegicus (rat): Oxt
Danio rerio (zebrafish): oxt

[Cross-references]
GO: 0031855

[References]
Lee HJ et al. Oxytocin: the great facilitator of life. Prog Neurobiol 88:127-51 (2009) PMID:19482229
